A KEGG ortholog group

Reactions catalysed
* ATP + Dephospho-CoA <=> 2'-(5-Triphosphoribosyl)-3'-dephospho-CoA + Adenine (R09675)

Pathways
* Two-component system (map02020)

Functional classification
* Enzymes > 2. Transferases > 2.4  Glycosyltransferases > 2.4.2  Pentosyltransferases > 2.4.2.52  this ortholog

The ortholog described above: triphosphoribosyl-dephospho-CoA synthase
KEGG ortholog K05966
Symbol: citG
EC: 2.4.2.52

Genes in model organisms
* Escherichia coli K-12 MG1655: citG

Cross-references
* COG: COG1767
* GO: 0046917

References
* Schneider K et al. Identification of triphosphoribosyl-dephospho-CoA as precursor of the citrate lyase prosthetic group. FEBS Lett 483:165-8 (2000) doi:10.1016/S0014-5793(00)02105-0
